Pla2g4c, phospholipase A2, group IVC (cytosolic, calcium-independent) (Mus musculus)
============================================================

Lipid-related gene in the LIPID MAPS Proteome Database (LMP000079). Gene ID 232889. UniProt Q08EC7, Q64GA5.

Synonyms: D7Ertd445e
Map Location: 7 A1 7 7.84 cM
GO function: phospholipase activity (IEA)
GO process: phospholipid catabolic process (IEA)
GO component: cell cortex (IDA); nuclear envelope (IDA); nucleoplasm (IDA)
Domains: Acyl transferase/acyl hydrolase/lysophospholipase; Lysophospholipase, catalytic domain